MNXR130281: phosphogluconate dehydrogenase (NADP(+)-dependent, decarboxylating)

Reaction: 3-Keto-2-deoxy-6-phospho-D-gluconate (MNXM166189) + NADPH (MNXM738702) = NADP(+) (MNXM5) + 2-Deoxy-6-phospho-D-gluconate (MNXM731174)
Not balanced or not checked.
EC numbers: 1.1.1.44 (phosphogluconate dehydrogenase (NADP(+)-dependent, decarboxylating))

The same reaction in each source database:
- SABIO-RK 11153: NADP+ + 2-Deoxy-6-phospho-D-gluconate = H+ + NADPH + 3-Keto-2-deoxy-6-phospho-D-gluconate
